Reaction: H2O + L-Leucyl-L-leucyl-L-leucine <-> L-Leucine + L-Leucyl-L-leucine (SABIO-RK)

Lactococcus lactis subsp. cremoris: enzyme. Source: Purification and characterization of a cell wall peptidase from Lactococcus lactis subsp. cremoris IMN-C12 (PMID 8215377).
  - H2O + L-Leucyl-L-leucyl-L-leucine => L-Leucyl-L-leucine + L-Leucine; pH 5.8, 30 °C; concentration(L-Leucyl-L-leucyl-L-leucine) 5e-05 to 0.0001 M, Km(L-Leucyl-L-leucyl-L-leucine) 0.00037 M
Lactococcus lactis subsp. cremoris: tripeptide aminopeptidase (EC 3.4.11.4), pepT (P0C2T7). Source: Purification and Characterization of a Tripeptidase from Lactococcus lactis subsp. cremoris Wg2 (PMID 16348224).
  - L-Leucyl-L-leucyl-L-leucine + H2O => L-Leucine + L-Leucyl-L-leucine; cofactor Zn2+; pH 7.6, 30 °C; Vmax 0.002517 mol s^-1 g^-1, concentration(L-Leucyl-L-leucyl-L-leucine) 0.0001 to 0.0029 M, Km(L-Leucyl-L-leucyl-L-leucine) 0.00015 M, kcat 264 s^-1